Compound: Phenoxybenzamine hydrochloride
KEGG compound C07436

[Properties]
Formula: C18H22ClNO. HCl
Exact mass: 339.1157
Mol weight: 340.28

[Comment]
Same as: D00507

[Cross-references]
CAS: 63-92-3
PubChem: 9640
ChEBI: 8078
